1,2-dibromo-2,4-dicyanobutane
Mus musculus, Comparative Toxicogenomics Database, MeSH C039411

1,2-dibromo-2,4-dicyanobutane results in increased expression of mRNA:
- Hmox1, Txnrd1 (PMID 23445166)
